Organism: Halothermothrix orenii (strain H 168 / OCM 544 / DSM 9562)

Sub-pathway: isopentenyl diphosphate from 1-deoxy-D-xylulose 5-phosphate
Step 1 of 6: 1-deoxy-D-xylulose 5-phosphate reductoisomerase, gene dxr (Hore_07730), UniProt B8CW61, EC 1.1.1.267
  1-deoxy-D-xylulose 5-phosphate + NADPH + H(+) => 2-C-methyl-D-erythritol 4-phosphate + NADP(+) [RHEA:13717]
  Cofactors: Mg(2+), Mn(2+)
  Evidence for the pathway: by sequence model
Step 4 of 6: 2-C-methyl-D-erythritol 2,4-cyclodiphosphate synthase, gene ispF (Hore_00930), UniProt B8D0A0, EC 4.6.1.12
  4-CDP-2-C-methyl-D-erythritol 2-phosphate = 2-C-methyl-D-erythritol 2,4-cyclic diphosphate + CMP [RHEA:23864]
  Cofactors: a divalent metal cation
  Function: Involved in the biosynthesis of isopentenyl diphosphate (IPP) and dimethylallyl diphosphate (DMAPP), two major building blocks of isoprenoid compounds. Catalyzes the conversion of 4-diphosphocytidyl-2-C-methyl-D-erythritol 2-phosphate (CDP-ME2P) to 2-C-methyl-D-erythritol 2,4-cyclodiphosphate (ME-CPP) with a corresponding release of cytidine 5-monophosphate (CMP).
  Evidence for the pathway: by sequence model

Pathway: isopentenyl diphosphate biosynthesis via DXP pathway (isoprenoid biosynthesis) in Halothermothrix orenii (strain H 168 / OCM 544 / DSM 9562).
